trimethylenediamine
Bos taurus, Comparative Toxicogenomics Database, MeSH C009475

Interactions in context:
- [trimethylenediamine binds to TEMPO] inhibits the reaction [MPO protein results in increased chemical synthesis of Hypochlorous Acid] (PMID 34085520)

Effects on cell and tissue processes:
- [trimethylenediamine binds to TEMPO] inhibits the reaction [[MPO protein results in increased chemical synthesis of Hypochlorous Acid] which results in increased protein oxidation], in Aorta, Endothelial Cells, Cells, Cultured (PMID 34085520)
- [trimethylenediamine binds to TEMPO] inhibits the reaction [MPO protein results in increased reactive nitrogen species metabolic process], in Aorta, Endothelial Cells, Cells, Cultured (PMID 34085520)
- [trimethylenediamine binds to TEMPO] inhibits the reaction [[MPO protein results in increased reactive nitrogen species metabolic process] which results in increased abundance of 3-nitrotyrosine], in Aorta, Endothelial Cells, Cells, Cultured (PMID 34085520)
